urease
Rhea reaction RHEA:20557 (part 1 of 2)

Enzyme classification: EC 3.5.1.5, urease
Equation: urea + 2 H2O + H(+) = hydrogencarbonate + 2 NH4(+)
Participants:
- urea: CHEBI:16199; formula CH4N2O, charge 0; SMILES NC(N)=O
- H(+) [hydron]: CHEBI:15378; formula H, charge 1; SMILES [H+]
- 2 x H2O [water]: CHEBI:15377; formula H2O, charge 0; SMILES O
- hydrogencarbonate: CHEBI:17544; formula CHO3, charge -1; SMILES O=C([O-])O
- 2 x NH4(+) [ammonium]: CHEBI:28938; formula H4N, charge 1; SMILES [NH4+]
Reaction SMILES (left to right): NC(N)=O.[H]O[H].[H]O[H].[H+]>>O=C([O-])O.[H][N+]([H])([H])[H].[H][N+]([H])([H])[H]
Status: approved, chemically balanced.
Gene Ontology function: GO:0009039 urease activity
Cross-references: M-CSA M0087; MetaCyc UREASE-RXN; KEGG R00131
Comment: Multi-step reaction: RHEA:25345 and RHEA:57716

Enzymes curated in Swiss-Prot (827 proteins, 318 organisms):
- Arabidopsis thaliana (Mouse-ear cress): URE, Urease (Q9SR52; physiological direction left-to-right; experimental; PMID:16244137)
- Bacillus subtilis (strain 168): ureB, Urease subunit beta (P71035; experimental; PMID:16199586, PMID:9150240); ureA, Urease subunit gamma (P75030; experimental; PMID:16199586, PMID:9150240); ureC, Urease subunit alpha (P77837; experimental; PMID:16199586, PMID:9150240)
- Canavalia ensiformis (Jack bean) (Dolichos ensiformis): JBURE-II, Urease 2 (E6Y5X0; physiological direction left-to-right; experimental; PMID:21893219); Urease (P07374; physiological direction left-to-right; experimental; PMID:11696010)
- Cryptococcus neoformans (strain H99 / ATCC 208821 / CBS 10515 / FGSC 9487) (Cryptococcus neoformans var. grubii serotype A): URE1, Urease (O13465; physiological direction left-to-right; experimental; PMID:23653445, PMID:385622)
- Helicobacter pylori (strain ATCC 700392 / 26695) (Campylobacter pylori): ureA, Urease subunit alpha (P14916; experimental; PMID:1612735, PMID:2188975); ureB, Urease subunit beta (P69996; experimental; PMID:1612735, PMID:1857197, PMID:2188975)
- Klebsiella aerogenes (Enterobacter aerogenes): ureC, Urease subunit alpha (P18314; experimental; PMID:10500143, PMID:11015224, PMID:1400317, PMID:2211515, PMID:7721685, PMID:7855593, PMID:7909161, PMID:8318888, PMID:8808930); ureB, Urease subunit beta (P18315; experimental; PMID:10500143, PMID:11015224, PMID:1400317, PMID:2211515, PMID:7721685, PMID:7855593, PMID:7909161, PMID:8318888, PMID:8808930); ureA, Urease subunit gamma (P18316; experimental; PMID:10500143, PMID:11015224, PMID:1400317, PMID:2211515, PMID:7721685, PMID:7855593, PMID:7909161, PMID:8318888, PMID:8808930)
- Mycobacterium tuberculosis (strain ATCC 25618 / H37Rv): ureA, Urease subunit gamma (P9WFE7; experimental; PMID:7559354); ureB, Urease subunit beta (P9WFE9; experimental; PMID:7559354); ureC, Urease subunit alpha (P9WFF1; experimental; PMID:7559354)
- Oryza sativa subsp. indica (Rice): Urease (E0ZS48; physiological direction left-to-right; experimental; PMID:20631318)
- Prochlorococcus marinus subsp. pastoris (strain PCC 9511): ureA, Urease subunit gamma (Q9L642; experimental; PMID:11101668); ureC, Urease subunit alpha (Q9L644; experimental; PMID:11101668)
- Proteus mirabilis (strain HI4320): ureC, Urease subunit alpha (P17086; experimental; PMID:7559355, PMID:8500894); ureB, Urease subunit beta (P17087; experimental; PMID:7559355, PMID:8500894); ureA, Urease subunit gamma (P17088; experimental; PMID:7559355, PMID:8500894)
- Schizosaccharomyces pombe (strain 972 / ATCC 24843) (Fission yeast): ure1, Urease (O00084; experimental; PMID:8742356)
- Sporosarcina pasteurii (Bacillus pasteurii): ureC, Urease subunit alpha (P41020; experimental; PMID:30969470); ureB, Urease subunit beta (P41021; by sequence model); ureA, Urease subunit gamma (P41022; by sequence model)
- Staphylococcus saprophyticus subsp. saprophyticus (strain ATCC 15305 / DSM 20229 / NCIMB 8711 / NCTC 7292 / S-41): ureA, Urease subunit gamma (Q4A0J3; experimental; PMID:8042901); ureB, Urease subunit beta (Q4A0J4; experimental; PMID:8042901); ureC, Urease subunit alpha (Q4A0J5; experimental; PMID:8042901)
- Synechococcus sp. (strain WH7805): ureA, Urease subunit gamma (O87400; experimental; PMID:10075427); ureB, Urease subunit beta (O87401; experimental; PMID:10075427); ureC, Urease subunit alpha (O87402; experimental; PMID:10075427)
- Acaryochloris marina (strain MBIC 11017): ureA, Urease subunit gamma (B0C791; by sequence model); ureB, Urease subunit beta (B0C793; by sequence model)
- Acetivibrio thermocellus (strain ATCC 27405 / DSM 1237 / JCM 9322 / NBRC 103400 / NCIMB 10682 / NRRL B-4536 / VPI 7372) (Clostridium thermocellum): ureC, Urease subunit alpha (A3DGF8; by sequence model); ureB, Urease subunit beta (A3DGF9; by sequence model); ureA, Urease subunit gamma (A3DGG0; by sequence model)
- Acinetobacter baumannii (strain AB0057): ureA, Urease subunit gamma (B7I8T3; by sequence model); ureB, Urease subunit beta (B7I8T4; by sequence model)
- Acinetobacter baumannii (strain AB307-0294): ureB, Urease subunit beta (B7GXU4; by sequence model); ureA, Urease subunit gamma (B7GXU5; by sequence model)
- Acinetobacter baumannii (strain ACICU): ureA, Urease subunit gamma (B2HVR8; by sequence model); ureB, Urease subunit beta (B2HVR9; by sequence model)
- Acinetobacter baumannii (strain ATCC 17978 / DSM 105126 / CIP 53.77 / LMG 1025 / NCDC KC755 / 5377): ureA, Urease subunit gamma (A3M3F0; by sequence model); ureB, Urease subunit beta (A3M3F1; by sequence model)
- Acinetobacter baumannii (strain AYE): ureB, Urease subunit beta (B0V9P6; by sequence model); ureA, Urease subunit gamma (B0V9P7; by sequence model)
- Acinetobacter baumannii (strain SDF): ureB, Urease subunit beta (B0VSC1; by sequence model); ureA, Urease subunit gamma (B0VSC2; by sequence model)
- Acinetobacter baylyi (strain ATCC 33305 / BD413 / ADP1): ureC, Urease subunit alpha (Q6FD83; by sequence model); ureB, Urease subunit beta (Q6FD84; by sequence model); ureA, Urease subunit gamma (Q6FD85; by sequence model)
- Actinobacillus pleuropneumoniae (Haemophilus pleuropneumoniae): ureA, Urease subunit gamma (O54418; by sequence model); ureB, Urease subunit beta (O54419; by sequence model); ureC, Urease subunit alpha (O54420; by sequence model)
- Actinobacillus pleuropneumoniae serotype 3 (strain JL03): ureC, Urease subunit alpha (B0BRU2; by sequence model); ureB, Urease subunit beta (B0BRU3; by sequence model); ureA, Urease subunit gamma (B0BRU4; by sequence model)
- Actinobacillus pleuropneumoniae serotype 5b (strain L20): ureC, Urease subunit alpha (A3N2R4; by sequence model); ureB, Urease subunit beta (A3N2R5; by sequence model); ureA, Urease subunit gamma (A3N2R6; by sequence model)
- Actinobacillus pleuropneumoniae serotype 7 (strain AP76): ureC, Urease subunit alpha (B3H2L3; by sequence model); ureB, Urease subunit beta (B3H2L4; by sequence model); ureA, Urease subunit gamma (B3H2L5; by sequence model)
- Actinomyces naeslundii: ureA, Urease subunit gamma (Q9Z395; by sequence model)
- Agrobacterium fabrum (strain C58 / ATCC 33970) (Agrobacterium tumefaciens (strain C58)): ureA, Urease subunit gamma (Q8UCS6; by sequence model); ureB, Urease subunit beta (Q8UCS8; by sequence model); ureC, Urease subunit alpha (Q8UCT2; by sequence model)
- Albidiferax ferrireducens (strain ATCC BAA-621 / DSM 15236 / T118) (Rhodoferax ferrireducens): ureC, Urease subunit alpha (Q21SZ2; by sequence model); ureB, Urease subunit beta (Q21SZ4; by sequence model); ureA, Urease subunit gamma (Q21SZ5; by sequence model)
- Alcanivorax borkumensis (strain ATCC 700651 / DSM 11573 / NCIMB 13689 / SK2): ureA, Urease subunit gamma (Q0VKX9; by sequence model); ureB, Urease subunit beta (Q0VKY0; by sequence model); ureC, Urease subunit alpha (Q0VKY1; by sequence model)
- Aliarcobacter butzleri (strain RM4018) (Arcobacter butzleri): ureB, Urease subunit beta (A8ESZ8; by sequence model)
- Aliivibrio fischeri (strain ATCC 700601 / ES114) (Vibrio fischeri): ureA, Urease subunit gamma (Q5E726; by sequence model); ureB, Urease subunit beta (Q5E727; by sequence model); ureC, Urease subunit alpha (Q5E728; by sequence model)
- Aliivibrio fischeri (strain MJ11) (Vibrio fischeri): ureC, Urease subunit alpha (B5FBC6; by sequence model); ureB, Urease subunit beta (B5FBC7; by sequence model); ureA, Urease subunit gamma (B5FBC8; by sequence model)
- Alkalilimnicola ehrlichii (strain ATCC BAA-1101 / DSM 17681 / MLHE-1): ureB, Urease subunit beta (Q0AC99; by sequence model); ureA, Urease subunit gamma (Q0ACA0; by sequence model)
- Alteromonas mediterranea (strain DSM 17117 / CIP 110805 / LMG 28347 / Deep ecotype): ureA, Urease subunit gamma (B4RSX7; by sequence model); ureB, Urease subunit beta (B4RSX8; by sequence model); ureC, Urease subunit alpha (B4RSX9; by sequence model)
- Anaeromyxobacter sp. (strain Fw109-5): ureC, Urease subunit alpha (A7HHN1; by sequence model)
- Anaeromyxobacter sp. (strain K): ureC, Urease subunit alpha (B4UFU2; by sequence model)
- Arthrobacter sp. (strain FB24): ureA, Urease subunit gamma (A0JRH2; by sequence model); ureB, Urease subunit beta (A0JRH3; by sequence model); ureC, Urease subunit alpha (A0JRH4; by sequence model)
- Aspergillus fumigatus (strain ATCC MYA-4609 / CBS 101355 / FGSC A1100 / Af293) (Neosartorya fumigata): ure1, Urease (Q6A3P9)
- Azoarcus olearius: ureC, Urease subunit alpha (A1KBB4; by sequence model); ureB, Urease subunit beta (A1KBB5; by sequence model); ureA, Urease subunit gamma (A1KBB7; by sequence model)
- Azobacteroides pseudotrichonymphae genomovar. CFP2: ureC, Urease subunit alpha (B6YQL8; by sequence model)
- Azotobacter vinelandii (strain DJ / ATCC BAA-1303): ureB, Urease subunit beta (C1DNK5; by sequence model); ureA, Urease subunit gamma (C1DNK6; by sequence model)
- Bacillus cereus (strain ATCC 10987 / NRS 248): ureA, Urease subunit gamma (Q733J4; by sequence model); ureB, Urease subunit beta (Q733J5; by sequence model); ureC, Urease subunit alpha (Q733J6; by sequence model)
- Bacillus sp. (strain TB-90): ureC, Urease subunit alpha (Q07397; by sequence model); ureB, Urease subunit beta (Q07398; by sequence model); ureA, Urease subunit gamma (Q07399; by sequence model)
- Bacillus velezensis (strain DSM 23117 / BGSC 10A6 / LMG 26770 / FZB42) (Bacillus amyloliquefaciens subsp. plantarum): ureC, Urease subunit alpha (A7Z9N4; by sequence model); ureB, Urease subunit beta (A7Z9N5; by sequence model)
- Beijerinckia indica subsp. indica (strain ATCC 9039 / DSM 1715 / NCIMB 8712): ureC, Urease subunit alpha (B2IIJ1; by sequence model)
- Blochmanniella floridana: ureA, Urease subunit gamma (Q7VRS4; by sequence model); ureB, Urease subunit beta (Q7VRS5; by sequence model); ureC, Urease subunit alpha (Q7VRS6; by sequence model)
- Blochmanniella pennsylvanica (strain BPEN): ureA, Urease subunit gamma (Q492E7; by sequence model); ureB, Urease subunit beta (Q492E8; by sequence model); ureC, Urease subunit alpha (Q492E9; by sequence model)
- Bordetella bronchiseptica (strain ATCC BAA-588 / NCTC 13252 / RB50) (Alcaligenes bronchisepticus): ureC, Urease subunit alpha (O08400; by sequence model); ureB, Urease subunit beta (P0A4R2; by sequence model); ureA, Urease subunit gamma (P0A4U0; by sequence model)
- Bordetella parapertussis (strain 12822 / ATCC BAA-587 / NCTC 13253): ureB, Urease subunit beta (P0A4R3; by sequence model); ureA, Urease subunit gamma (P0A4U1; by sequence model); ureC, Urease subunit alpha (Q7W417; by sequence model)
- Bordetella pertussis (strain Tohama I / ATCC BAA-589 / NCTC 13251): ureA, Urease subunit gamma (Q7VUD0; by sequence model); ureB, Urease subunit beta (Q7VUD2; by sequence model); ureC, Urease subunit alpha (Q7VUD3; by sequence model)
- Bradyrhizobium diazoefficiens (strain JCM 10833 / BCRC 13528 / IAM 13628 / NBRC 14792 / USDA 110): ureC, Urease subunit alpha (Q89UG0; by sequence model); ureB, Urease subunit beta (Q89UG2; by sequence model); ureA, Urease subunit gamma (Q89UG3; by sequence model)
- Bradyrhizobium sp. (strain BTAi1 / ATCC BAA-1182): ureB, Urease subunit beta (A5ERV2; by sequence model)
- Bradyrhizobium sp. (strain ORS 278): ureB, Urease subunit beta (A4YM26; by sequence model)
- Brucella abortus (strain 2308): ureC1, Urease subunit alpha 1 (Q2YPD5; by sequence model); ureB1, Urease subunit beta 1 (Q2YPD6; by sequence model); ureA1, Urease subunit gamma 1 (Q2YPD7; by sequence model); ureC2, Urease subunit alpha 2 (Q2YQD8; by sequence model); ureB2, Urease subunit beta 2 (Q2YQD9; by sequence model); ureA2, Urease subunit gamma 2 (Q2YQE0; by sequence model)
- Brucella abortus biovar 1 (strain 9-941): ureA1, Urease subunit gamma 1 (P0C121; by sequence model); ureB1, Urease subunit beta 1 (P0C1D5; by sequence model); ureC2, Urease subunit alpha 2 (Q57CE8; by sequence model); ureB2, Urease subunit beta 2 (Q57CE9; by sequence model); ureA2, Urease subunit gamma 2 (Q57CF0; by sequence model); ureC1, Urease subunit alpha 1 (Q93T81; by sequence model)
- Brucella melitensis biotype 1 (strain ATCC 23456 / CCUG 17765 / NCTC 10094 / 16M): ureB1, Urease subunit beta 1 (Q7CNT2; by sequence model); ureA1, Urease subunit gamma 1 (Q8YF71; by sequence model); ureC1, Urease subunit alpha 1 (Q8YF72; by sequence model); ureA2, Urease subunit gamma 2 (Q8YHZ6; by sequence model); ureB2, Urease subunit beta 2 (Q8YHZ7; by sequence model); ureC2, Urease subunit alpha 2 (Q8YHZ8; by sequence model)
- Brucella suis biovar 1 (strain 1330): ureC2, Urease subunit alpha 2 (Q8FZW2; by sequence model); ureB2, Urease subunit beta 2 (Q8FZW3; by sequence model); ureA2, Urease subunit gamma 2 (Q8FZW4; by sequence model); ureC1, Urease subunit alpha 1 (Q8G2P8; by sequence model); ureB1, Urease subunit beta 1 (Q8G2P9; by sequence model); ureA1, Urease subunit gamma 1 (Q8G2Q0; by sequence model)
- Burkholderia ambifaria (strain ATCC BAA-244 / DSM 16087 / CCUG 44356 / LMG 19182 / AMMD) (Burkholderia cepacia (strain AMMD)): ureA, Urease subunit gamma (Q0BHN3; by sequence model); ureB, Urease subunit beta (Q0BHN4; by sequence model); ureC, Urease subunit alpha (Q0BHN5; by sequence model)
- Burkholderia ambifaria (strain MC40-6): ureC, Urease subunit alpha (B1YUF9; by sequence model); ureB, Urease subunit beta (B1YUG0; by sequence model); ureA, Urease subunit gamma (B1YUG1; by sequence model)
- Burkholderia cenocepacia (strain ATCC BAA-245 / DSM 16553 / LMG 16656 / NCTC 13227 / J2315 / CF5610) (Burkholderia cepacia (strain J2315)): ureA, Urease subunit gamma (B4ECC5; by sequence model); ureB, Urease subunit beta (B4ECC6; by sequence model); ureC, Urease subunit alpha (B4ECC7; by sequence model)
- Burkholderia cenocepacia (strain HI2424): ureC, Urease subunit alpha (A0K576; by sequence model); ureB, Urease subunit beta (A0K577; by sequence model); ureA, Urease subunit gamma (A0K578; by sequence model)
- Burkholderia lata (strain ATCC 17760 / DSM 23089 / LMG 22485 / NCIMB 9086 / R18194 / 383): ureA, Urease subunit gamma (Q39IW1; by sequence model); ureB, Urease subunit beta (Q39IW2; by sequence model); ureC, Urease subunit alpha (Q39IW3; by sequence model)
- Burkholderia mallei (strain ATCC 23344): ureC, Urease subunit alpha (Q62HS0; by sequence model); ureB, Urease subunit beta (Q62HS1; by sequence model); ureA, Urease subunit gamma (Q62HS2; by sequence model)
- Burkholderia mallei (strain NCTC 10229): ureC, Urease subunit alpha (A2S996; by sequence model); ureB, Urease subunit beta (A2S997; by sequence model); ureA, Urease subunit gamma (A2S998; by sequence model)
- Burkholderia mallei (strain NCTC 10247): ureA, Urease subunit gamma (A3MMV0; by sequence model); ureB, Urease subunit beta (A3MMV1; by sequence model); ureC, Urease subunit alpha (A3MMV2; by sequence model)
- Burkholderia mallei (strain SAVP1): ureC, Urease subunit alpha (A1V1G6; by sequence model); ureB, Urease subunit beta (A1V1G7; by sequence model); ureA, Urease subunit gamma (A1V1G8; by sequence model)
- Burkholderia multivorans (strain ATCC 17616 / 249): ureA, Urease subunit gamma (A9AF70; by sequence model); ureB, Urease subunit beta (A9AF71; by sequence model); ureC, Urease subunit alpha (A9AF72; by sequence model)
- Burkholderia orbicola (strain AU 1054): ureA, Urease subunit gamma (Q1BYH0; by sequence model); ureB, Urease subunit beta (Q1BYH1; by sequence model); ureC, Urease subunit alpha (Q1BYH2; by sequence model)
- Burkholderia orbicola (strain MC0-3): ureC, Urease subunit alpha (B1JX29; by sequence model); ureB, Urease subunit beta (B1JX30; by sequence model); ureA, Urease subunit gamma (B1JX31; by sequence model)
- Burkholderia pseudomallei (strain 1106a): ureA, Urease subunit gamma (A3NYC7; by sequence model); ureB, Urease subunit beta (A3NYC8; by sequence model); ureC, Urease subunit alpha (A3NYC9; by sequence model)
- Burkholderia pseudomallei (strain 1710b): ureC, Urease subunit alpha (Q3JPJ6; by sequence model); ureB, Urease subunit beta (Q3JPJ7; by sequence model); ureA, Urease subunit gamma (Q3JPJ8; by sequence model)
- Burkholderia pseudomallei (strain 668): ureA, Urease subunit gamma (A3NCL5; by sequence model); ureB, Urease subunit beta (A3NCL6; by sequence model); ureC, Urease subunit alpha (A3NCL7; by sequence model)
- Burkholderia pseudomallei (strain K96243): ureC, Urease subunit alpha (Q63RL3; by sequence model); ureB, Urease subunit beta (Q63RL4; by sequence model); ureA, Urease subunit gamma (Q63RL5; by sequence model)
- Burkholderia thailandensis (strain ATCC 700388 / DSM 13276 / CCUG 48851 / CIP 106301 / E264): ureA, Urease subunit gamma (Q2SYF5; by sequence model); ureB, Urease subunit beta (Q2SYF6; by sequence model); ureC, Urease subunit alpha (Q2SYF7; by sequence model)
- Burkholderia vietnamiensis (strain G4 / LMG 22486) (Burkholderia cepacia (strain R1808)): ureC, Urease subunit alpha (A4JC42; by sequence model); ureB, Urease subunit beta (A4JC43; by sequence model); ureA, Urease subunit gamma (A4JC44; by sequence model)
- Caldicellulosiruptor saccharolyticus (strain ATCC 43494 / DSM 8903 / Tp8T 6331): ureC, Urease subunit alpha (A4XMA9; by sequence model)
- Campylobacter lari: ureB, Urease subunit beta (Q5FB23; by sequence model); ureA, Urease subunit alpha (Q5FB24; by sequence model)
- Cereibacter sphaeroides (strain ATCC 17023 / DSM 158 / JCM 6121 / CCUG 31486 / LMG 2827 / NBRC 12203 / NCIMB 8253 / ATH 2.4.1.) (Rhodobacter sphaeroides): ureB, Urease subunit beta (Q3J151; by sequence model); ureC, Urease subunit alpha (Q3J154; by sequence model); ureA, Urease subunit gamma (Q9RFF5; by sequence model)
- Cereibacter sphaeroides (strain ATCC 17025 / ATH 2.4.3) (Rhodobacter sphaeroides): ureA, Urease subunit gamma (A4WR72; by sequence model); ureB, Urease subunit beta (A4WR73; by sequence model); ureC, Urease subunit alpha (A4WR75; by sequence model)
- Cereibacter sphaeroides (strain ATCC 17029 / ATH 2.4.9) (Rhodobacter sphaeroides): ureC, Urease subunit alpha (A3PL38; by sequence model); ureB, Urease subunit beta (A3PL41; by sequence model); ureA, Urease subunit gamma (A3PL42; by sequence model)
- Cereibacter sphaeroides (strain KD131 / KCTC 12085) (Rhodobacter sphaeroides): ureC, Urease subunit alpha (B9KK46; by sequence model); ureB, Urease subunit beta (B9KK50; by sequence model); ureA, Urease subunit gamma (B9KK51; by sequence model)
- Chelativorans sp. (strain BNC1): ureC, Urease subunit alpha (Q11EW4; by sequence model); ureB, Urease subunit beta (Q11EW5; by sequence model); ureA, Urease subunit gamma (Q11EW7; by sequence model)
- Chromohalobacter israelensis (strain ATCC BAA-138 / DSM 3043 / CIP 106854 / NCIMB 13768 / 1H11) (Chromohalobacter salexigens): ureA, Urease subunit gamma (Q1QV51; by sequence model); ureB, Urease subunit beta (Q1QV52; by sequence model)
- Citrobacter koseri (strain ATCC BAA-895 / CDC 4225-83 / SGSC4696): ureA, Urease subunit gamma (A8APU8; by sequence model); ureB, Urease subunit beta (A8APU9; by sequence model); ureC, Urease subunit alpha (A8APV0; by sequence model)
- Clostridium perfringens: ureA, Urease subunit gamma (P94667; by sequence model); ureB, Urease subunit beta (P94668; by sequence model); ureC, Urease subunit alpha (P94669; by sequence model)
- Corynebacterium efficiens (strain DSM 44549 / YS-314 / AJ 12310 / JCM 11189 / NBRC 100395): ureC, Urease subunit alpha (Q8FQX2; by sequence model); ureB, Urease subunit beta (Q8FQX3; by sequence model); ureA, Urease subunit gamma (Q8FQX4; by sequence model)
- Corynebacterium glutamicum (strain ATCC 13032 / DSM 20300 / JCM 1318 / BCRC 11384 / CCUG 27702 / LMG 3730 / NBRC 12168 / NCIMB 10025 / NRRL B-2784 / 534): ureC, Urease subunit alpha (Q79VJ3; by sequence model); ureB, Urease subunit beta (Q79VJ4; by sequence model); ureA, Urease subunit gamma (Q9RHM6; by sequence model)
- Corynebacterium glutamicum (strain R): ureA, Urease subunit gamma (A4QA21; by sequence model); ureB, Urease subunit beta (A4QA22; by sequence model)
- Corynebacterium kroppenstedtii (strain DSM 44385 / JCM 11950 / CIP 105744 / CCUG 35717): ureA, Urease subunit gamma (C4LIA9; by sequence model)
- Corynebacterium urealyticum (strain ATCC 43042 / DSM 7109): ureA, Urease subunit gamma (B1VHT0; by sequence model); ureC, Urease subunit alpha (B1VHT2; by sequence model)
- Cryptococcus deneoformans (strain B-3501A) (Cryptococcus neoformans var. neoformans serotype D): CNBL1900, Urease (P0CS23; physiological direction left-to-right; by sequence model)
- Cryptococcus deneoformans (strain JEC21 / ATCC MYA-565) (Cryptococcus neoformans var. neoformans serotype D): CNH01900, Urease (P0CS22; physiological direction left-to-right; by sequence model)
- Cupriavidus metallidurans (strain ATCC 43123 / DSM 2839 / NBRC 102507 / CH34) (Ralstonia metallidurans): ureB, Urease subunit beta (Q1LPT0; by sequence model); ureA, Urease subunit gamma (Q1LPT2; by sequence model)
- Cupriavidus necator (strain ATCC 17699 / DSM 428 / KCTC 22496 / NCIMB 10442 / H16 / Stanier 337) (Ralstonia eutropha): ureA, Urease subunit gamma (O30334; by sequence model); ureC, Urease subunit alpha (Q0KCP6; by sequence model); ureB, Urease subunit beta (Q0KCP7; by sequence model)
- Cupriavidus pinatubonensis (strain JMP 134 / LMG 1197) (Cupriavidus necator (strain JMP 134)): ureC, Urease subunit alpha (Q473Q9; by sequence model); ureB, Urease subunit beta (Q473R0; by sequence model); ureA, Urease subunit gamma (Q473R2; by sequence model)
- Cupriavidus taiwanensis (strain DSM 17343 / BCRC 17206 / CCUG 44338 / CIP 107171 / LMG 19424 / R1) (Ralstonia taiwanensis (strain LMG 19424)): ureA, Urease subunit gamma (B3R3Z9; by sequence model); ureB, Urease subunit beta (B3R401; by sequence model)
- Cyanothece sp. (strain PCC 7425 / ATCC 29141): ureC, Urease subunit alpha (B8HW50; by sequence model); ureB, Urease subunit beta (B8HW51; by sequence model); ureA, Urease subunit gamma (B8HW52; by sequence model)
- Cytophaga hutchinsonii (strain ATCC 33406 / DSM 1761 / CIP 103989 / NBRC 15051 / NCIMB 9469 / D465): ureC, Urease subunit alpha (Q11VN3; by sequence model)
- Dechloromonas aromatica (strain RCB): ureA, Urease subunit gamma (Q47G53; by sequence model); ureB, Urease subunit beta (Q47G54; by sequence model); ureC, Urease subunit alpha (Q47G55; by sequence model)
- Deinococcus radiodurans (strain ATCC 13939 / DSM 20539 / JCM 16871 / CCUG 27074 / LMG 4051 / NBRC 15346 / NCIMB 9279 / VKM B-1422 / R1): ureAB, Urease subunit gamma/beta (Q9RYJ3; by sequence model); ureC, Urease subunit alpha (Q9RYJ4; by sequence model)
- Delftia acidovorans (strain DSM 14801 / SPH-1): ureC, Urease subunit alpha (A9BUC4; by sequence model); ureA, Urease subunit gamma (A9BUC7; by sequence model)
- Dinoroseobacter shibae (strain DSM 16493 / NCIMB 14021 / DFL 12): ureC, Urease subunit alpha (A8LRS0; by sequence model); ureB, Urease subunit beta (A8LRS3; by sequence model); ureA, Urease subunit gamma (A8LRS4; by sequence model)
- Ectopseudomonas mendocina (strain ymp) (Pseudomonas mendocina): ureB, Urease subunit beta (A4XQ45; by sequence model); ureA, Urease subunit gamma (A4XQ47; by sequence model)
- Edwardsiella ictaluri (strain 93-146): ureC, Urease subunit alpha (C5BBR6; by sequence model); ureA, Urease subunit gamma (C5BDC2; by sequence model)
- Enterobacter sp. (strain 638): ureA, Urease subunit gamma (A4WEJ3; by sequence model); ureB, Urease subunit beta (A4WEJ4; by sequence model); ureC, Urease subunit alpha (A4WEJ5; by sequence model)
- Escherichia coli: ureA, Urease subunit gamma (Q03282; by sequence model); ureB, Urease subunit beta (Q03283; by sequence model); ureC, Urease subunit alpha (Q03284)
- Escherichia coli O157:H7: ureC1, Urease subunit alpha (Q8XAG0; by sequence model); ureB1, Urease subunit beta (Q8XAG1; by sequence model); ureA1, Urease subunit gamma (Q8XAG2; by sequence model)
- Escherichia coli O157:H7 (strain EC4115 / EHEC): ureA, Urease subunit gamma (B5YUX1; by sequence model); ureB, Urease subunit beta (B5YUX2; by sequence model); ureC, Urease subunit alpha (B5YUX3; by sequence model)
- Flavobacterium johnsoniae (strain ATCC 17061 / DSM 2064 / JCM 8514 / BCRC 14874 / CCUG 350202 / NBRC 14942 / NCIMB 11054 / UW101) (Cytophaga johnsonae): ureC, Urease subunit alpha (A5FAD1; by sequence model); ureB, Urease subunit beta (A5FAD2; by sequence model); ureA, Urease subunit gamma (A5FAD3; by sequence model)
- Frankia alni (strain DSM 45986 / CECT 9034 / ACN14a): ureA, Urease subunit gamma (Q0RQR8; by sequence model); ureB, Urease subunit beta (Q0RQR9; by sequence model); ureC, Urease subunit alpha (Q0RQS0; by sequence model)
- Frankia casuarinae (strain DSM 45818 / CECT 9043 / HFP020203 / CcI3): ureA, Urease subunit gamma (Q2JES4; by sequence model); ureB, Urease subunit beta (Q2JES5; by sequence model); ureC, Urease subunit alpha (Q2JES6; by sequence model)
- Geobacillus kaustophilus (strain HTA426): ureA, Urease subunit gamma (Q5KYL9; by sequence model); ureB, Urease subunit beta (Q5KYM0; by sequence model); ureC, Urease subunit alpha (Q5KYM1; by sequence model)
- Gillisella ampelina (strain ATCC BAA-846 / DSM 112012 / S4) (Agrobacterium vitis): ureC, Urease subunit alpha (B9JR81; by sequence model); ureB, Urease subunit beta (B9JR84; by sequence model); ureA, Urease subunit gamma (B9JR86; by sequence model)
- Gloeothece citriformis (strain PCC 7424) (Cyanothece sp. (strain PCC 7424)): ureA, Urease subunit gamma (B7K906; by sequence model); ureB, Urease subunit beta (B7K907; by sequence model); ureC, Urease subunit alpha (B7K912; by sequence model)
- Glycine max (Soybean) (Glycine hispida): EU4, Urease (P08298; by sequence model)
- Granulibacter bethesdensis (strain ATCC BAA-1260 / CGDNIH1): ureB, Urease subunit beta (Q0BQ41; by sequence model); ureA, Urease subunit gamma (Q0BQ42; by sequence model)
- Haemophilus influenzae (strain 86-028NP): ureA, Urease subunit gamma (Q4QN07; by sequence model); ureB, Urease subunit beta (Q4QN08; by sequence model); ureC, Urease subunit alpha (Q4QN09; by sequence model)
- Haemophilus influenzae (strain ATCC 51907 / DSM 11121 / KW20 / Rd): ureC, Urease subunit alpha (P44391; by sequence model); ureB, Urease subunit beta (P44392; by sequence model); ureA, Urease subunit gamma (P44393; by sequence model)
- Haemophilus influenzae (strain PittEE): ureA, Urease subunit gamma (A5U9V4; by sequence model); ureB, Urease subunit beta (A5U9V5; by sequence model); ureC, Urease subunit alpha (A5U9V6; by sequence model)
- Haemophilus influenzae (strain PittGG): ureC, Urease subunit alpha (A5UH45; by sequence model); ureA, Urease subunit gamma (A5UH46; by sequence model)
- Hahella chejuensis (strain KCTC 2396): ureC, Urease subunit alpha (Q2SDQ1; by sequence model); ureB, Urease subunit beta (Q2SDQ2; by sequence model); ureA, Urease subunit gamma (Q2SDQ3; by sequence model)
- Halalkalibacterium halodurans (strain ATCC BAA-125 / DSM 18197 / FERM 7344 / JCM 9153 / C-125) (Bacillus halodurans): ureC, Urease subunit alpha (Q9KG59; by sequence model); ureB, Urease subunit beta (Q9KG60; by sequence model); ureA, Urease subunit gamma (Q9KG61; by sequence model)
- Haloarcula marismortui (strain ATCC 43049 / DSM 3752 / JCM 8966 / VKM B-1809) (Halobacterium marismortui): ureA, Urease subunit gamma (Q75ZQ4; by sequence model); ureC, Urease subunit alpha (Q75ZQ5; by sequence model); ureB, Urease subunit beta (Q75ZQ6; by sequence model)
- Haloquadratum walsbyi (strain DSM 16790 / HBSQ001): ureA, Urease subunit gamma (Q18EB8; by sequence model); ureC, Urease subunit alpha (Q18EB9; by sequence model); ureB, Urease subunit beta (Q18EC0; by sequence model)
- Helicobacter acinonychis (strain Sheeba): ureA, Urease subunit alpha (Q17VS7; by sequence model)
- Helicobacter bizzozeronii: ureA, Urease subunit alpha (Q8GH98; by sequence model)
- Helicobacter felis: ureA, Urease subunit alpha (Q08715; by sequence model)
- Helicobacter felis (strain ATCC 49179 / CCUG 28539 / NCTC 12436 / CS1): ureB, Urease subunit beta (Q08716; by sequence model)
- Helicobacter heilmannii: ureA, Urease subunit alpha (P42822; by sequence model); ureB, Urease subunit beta (P42823; by sequence model)
- Helicobacter hepaticus (strain ATCC 51449 / 3B1): ureB, Urease subunit beta (Q93PJ4; by sequence model); ureA, Urease subunit alpha (Q93PJ5; by sequence model)
- Helicobacter mustelae: ureA, Urease subunit alpha (P50044); ureB, Urease subunit beta (P50045; by sequence model)
- Helicobacter pylori (strain DSM 105292 / G27): ureB, Urease subunit beta (B5Z674; by sequence model)
- Helicobacter pylori (strain HPAG1): ureA, Urease subunit alpha (Q1CV81; by sequence model); ureB, Urease subunit beta (Q1CV82; by sequence model)
- Helicobacter pylori (strain J99 / ATCC 700824) (Campylobacter pylori J99): ureB, Urease subunit beta (P69997; by sequence model); ureA, Urease subunit alpha (Q9ZMZ4; by sequence model)
- Helicobacter pylori (strain P12): ureB, Urease subunit beta (B6JPH5; by sequence model); ureA, Urease subunit alpha (B6JPH6; by sequence model)
- Helicobacter pylori (strain Shi470): ureB, Urease subunit beta (B2UW70; by sequence model); ureA, Urease subunit alpha (B2UW71; by sequence model)
- Herpetosiphon aurantiacus (strain ATCC 23779 / DSM 785 / 114-95): ureC, Urease subunit alpha (A9AZE6; by sequence model); ureB, Urease subunit beta (A9AZE7; by sequence model); ureA, Urease subunit gamma (A9AZE8; by sequence model)
- Jannaschia sp. (strain CCS1): ureC, Urease subunit alpha (Q28RJ3; by sequence model); ureB, Urease subunit beta (Q28RJ8; by sequence model); ureA, Urease subunit gamma (Q28RK0; by sequence model)
- Janthinobacterium sp. (strain Marseille) (Minibacterium massiliensis): ureB, Urease subunit beta (A6SZ06; by sequence model); ureC, Urease subunit alpha (A6SZ07; by sequence model)
- Klebsiella pneumoniae: ureA, Urease subunit gamma (Q02943; by sequence model)
- Klebsiella pneumoniae subsp. pneumoniae (strain ATCC 700721 / MGH 78578): ureA, Urease subunit gamma (A6TE40; by sequence model); ureB, Urease subunit beta (A6TE41; by sequence model); ureC, Urease subunit alpha (A6TE42; by sequence model)
- Klebsiella variicola (strain 342) (Klebsiella pneumoniae): ureC, Urease subunit alpha (B5XU27; by sequence model); ureB, Urease subunit beta (B5XU28; by sequence model); ureA, Urease subunit gamma (B5XU29; by sequence model)
- Kocuria rhizophila (strain ATCC 9341 / DSM 348 / NBRC 103217 / DC2201): ureC, Urease subunit alpha (B2GI06; by sequence model); ureB, Urease subunit beta (B2GI07; by sequence model); ureA, Urease subunit gamma (B2GI08; by sequence model)
- Lachnoclostridium phytofermentans (strain ATCC 700394 / DSM 18823 / ISDg) (Clostridium phytofermentans): ureC, Urease subunit alpha (A9KJR9; by sequence model); ureB, Urease subunit beta (A9KJS0; by sequence model); ureA, Urease subunit gamma (A9KJS1; by sequence model)
- Laribacter hongkongensis (strain HLHK9): ureA, Urease subunit gamma (C1D5Z6; by sequence model); ureC, Urease subunit alpha (C1D5Z8; by sequence model)
- Leptothrix cholodnii (strain ATCC 51168 / LMG 8142 / SP-6) (Leptothrix discophora (strain SP-6)): ureC, Urease subunit alpha (B1Y3V1; by sequence model); ureB, Urease subunit beta (B1Y3V2; by sequence model); ureA, Urease subunit gamma (B1Y3V4; by sequence model)
- Limosilactobacillus fermentum (Lactobacillus fermentum): ureC, Urease subunit alpha (P26929; by sequence model); ureB, Urease subunit beta (P26930; by sequence model); ureA, Urease subunit gamma (P26931; by sequence model)
- Lysinibacillus sphaericus (strain C3-41): ureA, Urease subunit gamma (B1HZE2; by sequence model); ureB, Urease subunit beta (B1HZE3; by sequence model)
- Magnetococcus marinus (strain ATCC BAA-1437 / JCM 17883 / MC-1): ureA, Urease subunit gamma (A0L6F0; by sequence model); ureB, Urease subunit beta (A0L6F1; by sequence model); ureC, Urease subunit alpha (A0L6F2; by sequence model)
- Marinobacter nauticus (strain ATCC 700491 / DSM 11845 / VT8) (Marinobacter aquaeolei): ureC, Urease subunit alpha (A1U4Z8; by sequence model); ureB, Urease subunit beta (A1U4Z9; by sequence model); ureA, Urease subunit gamma (A1U500; by sequence model)
- Marinomonas sp. (strain MWYL1): ureA, Urease subunit gamma (A6VTV6; by sequence model); ureB, Urease subunit beta (A6VTV7; by sequence model); ureC, Urease subunit alpha (A6VTV8; by sequence model)
- Mesorhizobium japonicum (strain LMG 29417 / CECT 9101 / MAFF 303099) (Mesorhizobium loti (strain MAFF 303099)): ureA, Urease subunit gamma (Q98CY3; by sequence model); ureB, Urease subunit beta (Q98CY6; by sequence model); ureC, Urease subunit alpha (Q98CY9; by sequence model)
- Methylibium petroleiphilum (strain ATCC BAA-1232 / LMG 22953 / PM1): ureC, Urease subunit alpha (A2SDJ0; by sequence model); ureB, Urease subunit beta (A2SDJ1; by sequence model); ureA, Urease subunit gamma (A2SDJ2; by sequence model)
- Methylobacillus flagellatus (strain ATCC 51484 / DSM 6875 / VKM B-1610 / KT): ureA, Urease subunit gamma (Q1H0F0; by sequence model); ureB, Urease subunit beta (Q1H0F1; by sequence model); ureC, Urease subunit alpha (Q1H0F2; by sequence model)
- Methylocella silvestris (strain DSM 15510 / CIP 108128 / LMG 27833 / NCIMB 13906 / BL2): ureC, Urease subunit alpha (B8EPU9; by sequence model); ureB, Urease subunit beta (B8EPV0; by sequence model); ureA, Urease subunit gamma (B8EPV1; by sequence model)
- Micrococcus luteus (strain ATCC 4698 / DSM 20030 / JCM 1464 / CCM 169 / CCUG 5858 / IAM 1056 / NBRC 3333 / NCIMB 9278 / NCTC 2665 / VKM Ac-2230) (Micrococcus lysodeikticus): ureA, Urease subunit gamma (C5C8U1; by sequence model); ureB, Urease subunit beta (C5C8U2; by sequence model); ureC, Urease subunit alpha (C5C8U3; by sequence model)
